EC 2.4.1.364: protopanaxadiol-type ginsenoside 3-O-glucosyltransferase (BRENDA)
Synonyms: 3GT1, Pq3-O-UGT1, UGT74AE2
BRENDA pathways: ginsenoside metabolism
MetaCyc pathways: ginsenosides biosynthesis

Protein in Panax ginseng: studied in [Wang 2019]; UGT74AE2 (A0A0A6ZFR4) [Jung 2014]
Natural substrates and products in Panax ginseng: UDP-alpha-D-glucose + (20S)-protopanaxadiol -> UDP + (20S)-ginsenoside Rh2 [Wang 2019, Jung 2014]; UDP-alpha-D-glucose + ginsenoside C-K -> UDP + ginsenoside F2 [Wang 2019, Jung 2014]
Substrates and products in Panax ginseng: the enzyme glucosylates the C3 position of both (20S)-protopanaxadiol and ginsenoside C-K, but not C20 or C12 positions and also does not glucosylate hydroxyl residues at C3, C6, C12 or C20 positions in any protopanaxadiol-type ginsenoside [Jung 2014]
KM in Panax ginseng: 0.025 mM for (20S)-protopanaxadiol (at pH 8.0 and 35°C) [Jung 2014]; 0.04 mM for ginsenoside C-K (at pH 8.0 and 35°C) [Jung 2014]
kcat in Panax ginseng: 0.0000556 s-1 for (20S)-protopanaxadiol (at pH 8.0 and 35°C) [Jung 2014]; 0.0001347 s-1 for ginsenoside C-K (at pH 8.0 and 35°C) [Jung 2014]
kcat/KM in Panax ginseng: 0.00224 mM-1 s-1 for (20S)-protopanaxadiol (at pH 8.0 and 35°C) [Jung 2014]; 0.00337 mM-1 s-1 for ginsenoside C-K (at pH 8.0 and 35°C) [Jung 2014]
Function in Panax ginseng: metabolism (key enzyme for the synthesis of ginsenosides) [Jung 2014]
Source tissue in Panax ginseng: root [Wang 2019]; leaf [Jung 2014]; root (highest expression) [Jung 2014]
Cloning in Panax ginseng: expressed in Escherichia coli BL21-CodonPlus (DE3)-RIL cells and in Saccharomyces cerevisiae [Jung 2014]
Purification in Panax ginseng: glutathione-Sepharose column chromatography [Jung 2014]
Names used in Panax ginseng: UGT74AE2 [Wang 2019, Jung 2014]

Protein in Panax quinquefolius: A0A0M4LS39 [Lu 2017]
Substrates and products in Panax quinquefolius: UDP-alpha-D-glucose + (20S)-protopanaxadiol -> UDP + (20S)-ginsenoside Rh2 [Lu 2017]
Function in Panax quinquefolius: physiological function (overexpression of Pq3-O-UGT1 leads to a higher level of protopanaxadiol-group ginsenosides (especially for Rh2 and Rd) in transgenic hairy roots, whereas RNA interference against Pq3-O-UGT1 results in lower content of ginsenoside Rh2. Both overexpression and RNAi upregulate the key upstream genes Pq-D12H and Pq-CYP6H, and there is no effect on the upstream gene of Pq-DS) [Lu 2017]
Expression in Panax quinquefolius: up-regulated (expression in hairy root is increased by methyl jasmonate) [Lu 2017]
Source tissue in Panax quinquefolius: root (hairy root) [Lu 2017]
Subunits in Panax quinquefolius: x * 51100, calculated from sequence [Lu 2017]
Names used in Panax quinquefolius: 3GT1 [Lu 2017]; Pq3-O-UGT1 [Lu 2017]

References:
[Wang 2019] Wang, S.; Liang, W.; Yao, L.; Wang, J.; Gao, W. Effect of temperature on morphology, ginsenosides biosynthesis, functional genes, and transcriptional factors expression in Panax ginseng adventitious roots (2019), J. Food Biochem., 43, e12797 .
[Jung 2014] Jung, S.; Kim, W.; Park, S.; Jeong, J.; Park, M.; Lim, S.; Lee, Y.; Im, W.; Lee, J.; Choi, G.; Kim, S. Two ginseng UDP-glycosyltransferases synthesize ginsenoside Rg 3 and Rd (2014), Plant Cell Physiol., 55, 2177-2188 .
[Lu 2017] Lu, C.; Zhao, S.; Wang, X. Functional regulation of a UDP-glucosyltransferase gene (Pq3-O-UGT1) by RNA interference and overexpression in Panax quinquefolius (2017), Plant Cell Tissue Organ Cult., 129, 445-456 .